Polyprotein P1234 (UniProt Q8V294, HMDBP12374); also called P1234, Non-structural polyprotein

Organism: Venezuelan equine encephalitis virus
EC: 2.1.1.-, 2.7.7.-, 3.4.22.-, 3.6.1.15, 3.6.1.74, 3.6.4.13, 3.2.2.-, 2.7.7.19, 2.7.7.48
Specific function: Inactive precursor of the viral replicase, which is activated by cleavages carried out by the viral protease nsP2.The early replication complex formed by the polyprotein P123 and nsP4 synthesizes the minus-strand RNAs (antigenome) (By similarity). Polyprotein P123 is a short-lived polyprotein that accumulates during early stage of infection (Probable). As soon P123 is cleaved into mature proteins, the plus-strand RNAs synthesis begins (By similarity).The early replication complex formed by the polyprotein P123' and nsP4 synthesizes minus-strand RNAs (antigenome) (Probable). Polyprotein P123' is a short-lived polyprotein that accumulates during early stage of infection (Probable). As soon P123' is cleaved into mature proteins, the plus-strand RNAs synthesis begins (Probable).Cytoplasmic capping enzyme that catalyzes two virus-specific reactions: methyltransferase and nsP1 guanylyltransferase (By similarity). mRNA-capping is necessary since all viral RNAs are synthesized in the cytoplasm, and host capping enzymes are restricted to the nucleus (Probable). The enzymatic reaction involves a covalent link between 7-methyl-GMP and nsP1, whereas eukaryotic capping enzymes form a covalent complex only with GMP (Probable). NsP1 capping consists in the following reactions: GTP is first methylated into 7-methyl-GMP and then is covalently linked to nsP1 to form the m7GMp-nsP1 complex from which 7-methyl-GMP complex is transferred to the mRNA to create the cap structure (By similarity). NsP1 is also needed for the initiation of the minus-strand RNAs synthesis (By similarity). Probably serves as a membrane anchor for the replication complex composed of nsP1-nsP4 (By similarity). Nsp1 is needed for the initiation of the minus-strand RNAs synthesis (By similarity). Palmitoylated nsP1 is remodeling host cell cytoskeleton, and induces filopodium-like structure formation at the surface of the host cell (By similarity).Multifunctional protein whose N-terminus is part of the RNA polymerase complex and displays NTPase, RNA triphosphatase and helicase activities (By similarity). NTPase and RNA triphosphatase are involved in viral RNA capping and helicase keeps a check on the dsRNA replication intermediates (By similarity). The C-terminus harbors a protease that specifically cleaves the polyproteins and releases the mature proteins (By similarity). Required for the shutoff of minus-strand RNAs synthesis (By similarity). Inhibits host translation to ensure maximal viral gene expression and evade host immune response (By similarity).Seems to be essential for minus-strand RNAs and subgenomic 26S mRNAs synthesis (By similarity). Displays mono-ADP-ribosylhydrolase activity (By similarity). ADP-ribosylation is a post-translational modification that controls various processes of the host cell and the virus probably needs to revert it for optimal viral replication (By similarity). Binds proteins of FXR family and sequesters them into the viral RNA replication complexes thereby inhibiting the formation of host stress granules on viral mRNAs (By similarity). The nsp3-FXR complexes bind viral RNAs and probably orchestrate the assembly of viral replication complexes, thanks to the ability of FXR family members to self-assemble and bind DNA (By similarity).Seems to be essential for minus-strand RNAs and subgenomic 26S mRNAs synthesis (By similarity). Displays mono-ADP-ribosylhydrolase activity (Probable). ADP-ribosylation is a post-translational modification that controls various processes of the host cell and the virus probably needs to revert it for optimal viral replication (Probable). Binds proteins of FXR family and sequesters them into the viral RNA replication complexes thereby inhibiting the formation of host stress granules on viral mRNAs (Probable). The nsp3'-FXR complexes bind viral RNAs and probably orchestrate the assembly of viral replication complexes, thanks to the ability of FXR family members to self-assemble and bind DNA (Probable).RNA dependent RNA polymerase (By similarity). Replicates genomic and antigenomic RNA by recognizing replications specific signals. The early replication complex formed by the polyprotein P123 and nsP4 synthesizes minus-strand RNAs (By similarity). The late replication complex composed of fully processed nsP1-nsP4 is responsible for the production of genomic and subgenomic plus-strand RNAs (By similarity).
Domains: A1pp; (PF01661), RdRP_2 (PF00978), Viral_helicase1 (PF01443), Vmethyltransf (PF01660), Peptidase_C9 (PF01707)

Gene Ontology:
Biological process: 7-methylguanosine mRNA capping; suppression by virus of host RNA polymerase II activity; viral RNA genome replication; transcription, DNA-dependent
Cellular component: host cell cytoplasmic vesicle membrane; host cell nucleus; host cell plasma membrane; host cell filopodium; membrane
Molecular function: RNA-directed RNA polymerase activity; metal ion binding; ATP binding; RNA binding; GTP binding; RNA helicase activity; mRNA methyltransferase activity; cysteine-type peptidase activity; nucleoside-triphosphatase activity; polynucleotide adenylyltransferase activity; polynucleotide 5'-phosphatase activity

References:
PMID 11799167